A drug group

Class:
  Neuropsychiatric agent
  DG01478  Dopamine antagonist
  DG01474  Dopamine D2-receptor antagonist
  DG03200  Antipsychotic agent
  DG01905  Phenothiazine antipsychotics

Name of this drug group: Thioridazine
KEGG drug group DG00882

Members:
  D00373  Thioridazine (USP/INN)
  D00798  Thioridazine hydrochloride (JP19/USP)  <US>

Comment:
  ATC code: N05AC02
